Pathway figure: Weipiling decoction alleviates N-methyl-N-nitro-N′-nitrosoguanidine-induced gastric precancerous lesions via NFKB signalling pathway inhibition
Paper: Weipiling decoction alleviates N-methyl-N-nitro-N′-nitrosoguanidine-induced gastric precancerous lesions via NF-κB signalling pathway inhibition. Penghui Yang, et al. Chin Med. 2022;17:104. PMC9463785, F1
Candidate Homo sapiens genes, from OCR of the figure and alias matching: GAST, HLA-G, GHSR, GSR, SST, MTHFR, PLAU, F3, CYP1A1, ABCC2, FOS, PCNA, DPP4, GNA11, TLR2, BAX, POR, NFE2L2, CCL2, EGFR, CD36, GRP, MYC, UBC, JUN, RELA, CREBBP, MPO, TYMS, TOP1, RB1, INS, AR, CAT, VEGFA, LEP, HLA-A, EP300, BDNF, GSTP1, INSR, CFTR, ELANE, ABCB1, BCL2, CYCS, IGF1, CDK1, NTS, GPC3, B2M, ALDH2, FASN, CTSB, CCKBR, CYP3A4, ADAM17, PTGS2, TNF, CASP3, AKT1, IL6, TP53, HIF1A, STAT3

Caption: Anti-gastric precancerous lesions (GPLs) and protein–protein interaction (PPI) network of potential weipiling (WPL) targets. A Venn diagram of 146 common targets. B The PPI network of 146 targets was constructed using the STRING database and Cytoscape software 3.8.0. C The top ten hub targets were selected from the PPI network (B)
